PAPSS1
Organism: Homo sapiens
Identifier: O43252
Protein name: Bifunctional 3'-phosphoadenosine 5'-phosphosulfate synthase 1

Regulation collected from pathway and interaction resources:
CREB1 (Cyclic AMP-responsive element-binding protein 1) activates PAPSS1 [SPIKE; PMID 20864035]
Signalling regulators without a cited paper, each acts on PAPSS1: TRIM24 [PhosphoPoint]
hsa-miR-515-5p targets the mRNA of PAPSS1 [ncRDeathDB; PMID 23928990]
Binding partners, no direction known: EEF1A1 [HPRD, SPIKE; PMID 16169070]; PPP1R16A [HPRD, SPIKE; PMID 16169070]; UNC119 [HPRD, SPIKE; PMID 16169070]

Intercellular roles and location: intracellular